Cordycepin induces autophagy-mediated c-FLIPL degradation and leads to apoptosis in human non-small cell lung cancer cells
Cordycepin induces autophagy-mediated c-FLIPL degradation and leads to apoptosis in human non-small cell lung cancer cells. Xinghui Yu, et al. Oncotarget. 2017 Jan 24;8(4):6691-6699. PMC5351663, F6

Cordycepin treatment stimulates extrinsic apoptosis pathway by inhibiting the expression of c-FLIPL. Furthermore, cordycepin also triggered autophagy through suppression of mTOR signaling pathway. Cordycepin-induced autophagy promoted apoptosis through degrading c-FLIPL.
